Psg23 (MGI:MGI:1891355)
Organism: Mus musculus
Type: Gene Ontology causal activity model

Annotated activities:
- Psg23 has heparan sulfate proteoglycan binding [direct assay: PMID 21669460]
- Psg23 acts causally upstream of or within negative regulation of blood coagulation [direct assay: PMID 23469002]
- Psg23 acts causally upstream of or within positive regulation of gene expression (input Vegfa) [direct assay: PMID 18753609]
- Psg23 acts causally upstream of or within positive regulation of gene expression (input Tgfb1) [direct assay: PMID 18753609]
Other statements:
- Psg23 has no recorded location [no data found: GO_REF:0000015]